Relations of Homo sapiens FUT9 in Comparative Toxicogenomics Database, through Pathway Commons
Gene-to-gene relations here were derived automatically, often by joining two papers through a shared chemical. They need not mean that one gene acts on the other.

FUT9 has its expression controlled by ESR2 [PMID 19059307]; NOG [PMID 27188386].
FUT9 is affected by 17beta-estradiol [PMID 19619570, 21185374, 31614463]; 2,3,7,8-tetrachlorodibenzodioxine [PMID 19619570]; CGP 52608 [PMID 28238834]; Zinc deficiency [PMID 18356318]; aflatoxin B1 [PMID 27153756]; all-trans-retinoic acid [PMID 21934132]; aristolochic acid A [PMID 33212167]; belinostat [PMID 27188386]; benzo[a]pyrene [PMID 27901495]; dorsomorphin [PMID 27188386]; lead(0) [PMID 28903495]; methylmercury chloride [PMID 28001369]; panobinostat [PMID 26272509, 27188386]; phenylmercury acetate [PMID 26272509, 27188386]; raloxifene hydrochloride [PMID 19059307]; tamoxifen [PMID 19059307]; trichostatin A [PMID 24935251, 26272509, 27188386]; valproic acid [PMID 21427059, 23179753, 24935251, 28001369, 29427782].
FUT9 is in a complex with RORA.